Regulatory module: Module M6: DNA repair
Species: Escherichia coli str. K-12 substr. MG1655
Database: Abasy Atlas
Enriched processes: DNA repair (GO:0006281, q = 1.0e-02); DNA dealkylation involved in DNA repair (GO:0006307, q = 5.8e-07); RNA repair (GO:0042245, q = 3.4e-02); DNA demethylation (GO:0080111, q = 6.6e-05)
Method: natural decomposition of the regulatory network into locally independent modules

Genes:
- ada: Ada DNA-binding transcriptional dual regulator
- aidB: AidB
- alkA: 3-methyl-adenine DNA glycosylase II, inducible
- alkB: AlkB repair system for alkylated DNA and RNA
